CTDNEP1 (Homo sapiens): relations recorded in Comparative Toxicogenomics Database
Gene-to-gene relations here were derived automatically, often by joining two papers through a shared chemical. They need not mean that one gene acts on the other.

CTDNEP1 is affected by CGP 52608 [PMID 28238834]; Resveratrol [PMID 23557933]; Selenium [PMID 19244175]; Vitamin E [PMID 19244175]; atrazine [PMID 22378314]; bisphenol A [PMID 25181051, 33670352]; cyclosporin A [PMID 20106945]; dicrotophos [PMID 28302478]; disodium selenite [PMID 18175754]; doxorubicin [PMID 29803840]; ivermectin [PMID 32959892]; ozone [PMID 35430440]; sodium dodecyl sulfate [PMID 31734321]; sunitinib [PMID 31533062].
CTDNEP1 is in a complex with RORA.